superpathway of fatty acid biosynthesis initiation (MetaCyc pathway; reactions matched in BKMS-react)

-  (EC 2.3.1); beta-ketoacyl-[acyl-carrier-protein] synthase III (EC 2.3.1.180) [Escherichia coli K-12 fabH; Arabidopsis thaliana At1g62640; Bacillus subtilis subsp. subtilis str. 168 fabHA, fabHB]; [acyl-carrier-protein] S-acetyltransferase (EC 2.3.1.38) [Homo sapiens FASN; Mus musculus Fasn; Saccharomyces cerevisiae S288C FAS1]; [acyl-carrier-protein] S-malonyltransferase (EC 2.3.1.39) [Homo sapiens MCAT, FASN; Mus musculus Mcat, Fasn; Saccharomyces cerevisiae S288C MCT1, FAS1; Escherichia coli K-12 fabD; Bacillus subtilis subsp. subtilis str. 168 fabD, pksC, pksE]; fatty-acid synthase system (EC 2.3.1.85) [Homo sapiens FASN; Mus musculus Fasn]; fatty-acyl-CoA synthase system (EC 2.3.1.86) [Saccharomyces cerevisiae S288C FAS1, FAS2]; holo-[acyl-carrier-protein] synthase (EC 2.7.8.7) [Homo sapiens AASDHPPT; Mus musculus Aasdhppt; Saccharomyces cerevisiae S288C LYS5, PPT2; Escherichia coli K-12 acpS, acpT; Bacillus subtilis subsp. subtilis str. 168 acpS, sfp]: acetyl-CoA + an [acyl-carrier protein] = CoA + an acetyl-[acyl-carrier protein]
   note: natural substrates
   ids: KEGG R01624; MetaCyc ACP-S-ACETYLTRANSFER-RXN; SABIO-RK 1766; BRENDA BR44038
-  (EC 2.3.1); beta-ketoacyl-[acyl-carrier-protein] synthase II (EC 2.3.1.179) [Escherichia coli K-12 fabF; Bacillus subtilis subsp. subtilis str. 168 fabF]; beta-ketoacyl-[acyl-carrier-protein] synthase I (EC 2.3.1.41) [Homo sapiens FASN, OXSM; Mus musculus Fasn, Oxsm; Saccharomyces cerevisiae S288C CEM1, FAS2; Escherichia coli K-12 fabB; Arabidopsis thaliana KAS1, KAS2, KAS]; fatty-acid synthase system (EC 2.3.1.85) [Homo sapiens FASN; Mus musculus Fasn]; fatty-acyl-CoA synthase system (EC 2.3.1.86) [Saccharomyces cerevisiae S288C FAS1, FAS2]: acetyl-[acyl-carrier protein] + malonyl-[acyl-carrier protein] = 3-oxobutanoyl-[acyl-carrier protein] + CO2 + [acyl-carrier protein]
   note: natural substrates
   ids: KEGG R04355; MetaCyc 3-OXOACYL-ACP-SYNTH-BASE-RXN; SABIO-RK 4051; BRENDA BS376191
Gene names in square brackets are Swiss-Prot proteins with that EC number.